A drug

Properties
Formula: C37H59N13O13. xHCl

Efficacy
Antibacterial (veterinary)

This drug is Cinodine hydrochloride (USAN).
KEGG drug D03511

Cross-references
CAS: 68782-58-1
PubChem: 17397645
